EIF4E (Homo sapiens): relations recorded in PhosphoSitePlus

EIF4E has its phosphorylation controlled by MKNK1 [PMID 7782323, 9155017, 11154262, 11463832, 11606200, 11723111 and 42 more]; MKNK2 [PMID 7782323, 9155017, 11154262, 11463832, 11606200, 11723111 and 42 more].
EIF4E has its state changed by MKNK1 [PMID 7782323, 9155017, 11154262, 11463832, 11606200, 11723111 and 43 more]; MKNK2 [PMID 7782323, 9155017, 11154262, 11463832, 11606200, 11723111 and 42 more].